MNXR191315: reaction in the MetaNetX namespace

Reaction: 7(1)-hydroxychlorophyllide a (MNXM1107779) + NADP(+) (MNXM5) + H2O (WATER) = chlorophyllide a (MNXM1108184) + H(+) (MNXM1) + O2 (MNXM735438) + NADPH (MNXM738702)
Mass and charge balanced.
Compounds:
- 7(1)-hydroxychlorophyllide a (MNXM1107779; chebi:83357), C35H32MgN4O6, charge -2, SMILES C=CC1=C(C)C2=CC3=[N+]4C(=C5C6=C(C(=O)[C-]5C(=O)OC)C(C)=C5C=C7C(CC)=C(CO)C8=[N+]7[Mg-2]4(N2C1=C8)N56)[C@@H](CCC(=O)[O-])[C@@H]3C
- NADP(+) (MNXM5; chebi:58349), C21H25N7O17P3, charge -3, SMILES NC(=O)C1=CC=C[N+]([C@@H]2O[C@H](COP(=O)([O-])OP(=O)([O-])OC[C@H]3O[C@@H](N4C=NC5=C4N=CN=C5N)[C@H](OP(=O)([O-])[O-])[C@@H]3O)[C@@H](O)[C@H]2O)=C1
- H2O (WATER; mnx:WATER), H2O, charge 0, SMILES [H]O[H]
- chlorophyllide a (MNXM1108184; chebi:83348), C35H32MgN4O5, charge -2, SMILES C=CC1=C(C)C2=CC3=[N+]4C(=C5C6=C(C(=O)[C-]5C(=O)OC)C(C)=C5C=C7C(CC)=C(C)C8=[N+]7[Mg-2]4(N2C1=C8)N56)[C@@H](CCC(=O)[O-])[C@@H]3C
- H(+) (MNXM1; mnx:PROTON), H, charge 1, SMILES [H+]
- O2 (MNXM735438; chebi:15379), O2, charge 0, SMILES O=O
- NADPH (MNXM738702; chebi:57783), C21H26N7O17P3, charge -4, SMILES NC(=O)C1=CN([C@@H]2O[C@H](COP(=O)([O-])OP(=O)([O-])OC[C@H]3O[C@@H](N4C=NC5=C4N=CN=C5N)[C@H](OP(=O)([O-])[O-])[C@@H]3O)[C@@H](O)[C@H]2O)C=CC1

The same reaction in each source database:
- Rhea 22676: chlorophyllide a + NADPH + O2 + H(+) = 7(1)-hydroxychlorophyllide a + NADP(+) + H2O
